POMT2 deficiency
KEGG variant 29954v1, Homo sapiens
Type: Loss of function
Gene: POMT2  protein O-mannosyl-transferase 2

Variations:
- mutations; OmimVar: 607439

Networks:
- O-Glycan biosynthesis (nt06013)

Diseases:
- Muscular dystrophy-dystroglycanopathy (H02307)

References:
- van Reeuwijk J et al. POMT2 mutations cause alpha-dystroglycan hypoglycosylation and Walker-Warburg syndrome. J Med Genet 42:907-12 (2005) doi:10.1136/jmg.2005.031963
